Caption: Schematic representation of the homeostatic mechanism of iNOS expression in bronchial epithelial cells under physiological conditions via INFγ receptor and the STAT-1 pathway. Once INFγ binds its receptor, STAT-1 is phosphorylated and translocated to the nucleus inducing the expression of interferon response factor 1 (IRF1) which binds to its response element in the promoter of the NOS2 gene that encodes for iNOS. Together with the STAT-1 binding elements, they maintain iNOS expression in low concentrations for the physiological production of NO in exhaled air. iNOS promoter also has binding sites for NFκB and AP-1 which increase its expression in response to microbial or environmental signals detected by pattern receptors.
Paper: Understanding the Cellular Sources of the Fractional Exhaled Nitric Oxide (FeNO) and Its Role as a Biomarker of Type 2 Inflammation in Asthma. Jose M. Escamilla-Gil, et al. Biomed Res Int. 2022;2022:5753524. PMC9085317, F3
Pathway figure: Understanding the Cellular Sources of the Fractional Exhaled Nitric Oxide (FeNO) and Its Role as a Biomarker of Type 2 Inflammation in Asthma
